receptor-type tyrosine-protein phosphatase O
KEGG ortholog K18035
Symbol: PTPRO
EC: 3.1.3.48

Diseases
- Nephrotic syndrome (H01657)

Functional classification
- KEGG Orthology (KO) > Brite Hierarchies > Protein families: metabolism > Protein phosphatases and associated proteins
- Enzymes > 3. Hydrolases > 3.1  Acting on ester bonds > 3.1.3  Phosphoric-monoester hydrolases > 3.1.3.48  protein-tyrosine-phosphatase
- Protein phosphatases and associated proteins > Protein tyrosine phosphatases (PTPs) > Class I PTPs (Classical) > Receptor PTPs

Genes in model organisms
- Homo sapiens (human): PTPRO
- Mus musculus (house mouse): Ptpro
- Rattus norvegicus (rat): Ptpro
- Danio rerio (zebrafish): ptpro
- Schizosaccharomyces pombe (fission yeast): pyp3

Cross-references
- GO: 0005001

References
- Barr AJ et al. Large-scale structural analysis of the classical human protein tyrosine phosphatome. Cell 136:352-63 (2009) PMID:19167335
- Motiwala T et al. Lyn kinase and ZAP70 are substrates of PTPROt in B-cells: Lyn inactivation by PTPROt sensitizes leukemia cells to VEGF-R inhibitor pazopanib. J Cell Biochem 110:846-56 (2010) PMID:20564182
